Caption: Schematic diagram of PHA biosynthesis pathways in H. mediterranei. Color gradients represent the log2(fold change) values of differential metabolites under SMF, with statistical significance denoted as follows: *** p-value < 0.001, ** p-value < 0.01, * p-value < 0.05
Paper: Static Magnetic Field Increases Polyhydroxyalkanoates Biosynthesis in Haloferax mediterranei: Parameter Optimization and Mechanistic Insights from Metabolomics. Ze-Liang Gao, et al. Polymers (Basel). 2025 May;17(9). PMC12073411, F9
Pathway figure: PHA biosynthesis pathways in H
